# hsa-miR-1910-3p

Organism: Mus musculus
Source: miRTarBase
Content: experimentally tested microRNA to target interactions; genes are those of the organism named

Weak evidence from HITS-CLIP聽, PMID 24038734 (2):
- Mill2 (MHC I like leukocyte 2)
- Fut1 (fucosyltransferase 1)
